Hematopoietic stem cell differentiation
Organism: Homo sapiens. WikiPathways WP2849.
Classified as: hematopoietic stem cell; Interleukin mediated signaling pathway; basophil; erythrocyte; peripheral blood stem cell; platelet; eosinophil; neutrophil; common myeloid progenitor; monocyte; myeloblast; megakaryocyte

Growth factors and miRNA regulating differentiation of hematopoietic stem cells (HSC) to various blood-related cell types. Note that myeloblasts branch off separately from erythrocytes and megakaryocytes. Adapted from an open access image attributed to ZooFari and Mikael Häggström (http://en.wikipedia.org/wiki/User:Mikael_H%C3%A4ggstr%C3%B6m/Gallery#Medical_collaborations) and augmented from literature and NHLBI Progenitor Cell Biology Consortium (PCBC) collaborators.

Steps of the pathway (the order is not curated; it follows the arrows of the diagram):
1. Hematopoietic stem cell (HSC) -> Common myeloid progenitor (inhibited by (MIR223, MIR17, MIR24A (MIR3074), MIR155, MIR181A (MIR181A1), MIR128A (MIR128-1), GATA1))
2. Common myeloid progenitor -> Myeloblast
3. Common myeloid progenitor -> Megakaryocyte- erythrocyte precursor (MEP) (inhibited by GATA1)
4. Myeloblast -> Monocyte
5. Myeloblast -> Neutrophil
6. Myeloblast -> Basophil
7. Myeloblast -> Eosinophil
8. Megakaryocyte- erythrocyte precursor (MEP) -> Erythrocyte progenitor (inhibited by (MIR221, MIR222 (MIR221), MIR150, MIR223, MIR155, FLI1, GATA2))
9. Megakaryocyte- erythrocyte precursor (MEP) -> Megakaryocyte (inhibited by (MIR10A, MIR130A, MIR223, MIR155))
10. Erythrocyte progenitor -> Erythrocyte
11. Megakaryocyte -> Platelets

Also drawn, without a connecting line: (GATA1, TPO, CXCR4, CD41 (ITGA2B), UM279, NFE2, ITGB3); (CSF1, IL3, IL6, KITLG, CSF2); (EPO, MXI1, RIOK3, ACVR1B, MIR15A, GATA1, GYPA); MEP-erythocyte common transcription factors (NFATC2, LMO2, FOS, SPI1, IKZF1, CBFA2T3, MYB, NCKAP1L, KLF1, VAV1, TRIM29, STAT5A, KCNH2, LYL1); (CSF3, IL3, IL6, SCF (KITLG), CSF2); (MIR16-1, MIR451, ABO, SPI1); (CSF3, IL3, IL6, KITLG, CSF2); (KITLG, IL3, IL6, IL1A, CSF2, IL1B, TPO, CD34, RUNX1 (LOC100506403), NOTCH1); MEP transcription factor markers (RHOH, LEF1, ZNF835, CD34, GATA2, FOSB, IRF5, TRAF3IP3, C2TA (CIITA)); (IL5, CSF2, IL3); (KITLG, IL3, CSF2, TPO, CD41 (ITGA2B)); Erythrocyte transcription factor markers (TENX (TNXB), PIM1, HMGN5, THB (THRB), S14L2 (SEC14L2), CDH1, HES6, MUC1); Megakaryocyte transcription factor markers (LOXL3, TXK, GATA5, WNT11, HEXIM1, ZGLP1, EGF, TGFB1, LBX2, ELF1, ZNF792, RCAN1, FLI1, HEXIM2, NLK, MED12L, ZNF789, F2R, PADI4, MEF2C, CRLF3, PIM2); iHSC reprogramming factors (LMO2, RUN1T1, PBX1, HLF, PRDM5, ZFP37); CSF2; CD42 (GP9)

Gene products (95): TNXB, RHOH, NFATC2, LEF1, LMO2, FOS, PIM1, ZNF835, CD34, GATA2, FOSB, HMGN5, IRF5, SPI1, THRB, IKZF1, CSF3, CBFA2T3, MYB, TRAF3IP3, NCKAP1L, KLF1, VAV1, CIITA, TRIM29, STAT5A, KCNH2, SEC14L2, LYL1, CDH1, HES6, MUC1, GATA1, RUN1T1, PBX1, HLF, PRDM5, ZFP37, KITLG, TPO, IL3, EPO, IL6, IL1A, CSF2, IL1B, CXCR4, MXI1, RIOK3, ACVR1B, MIR15A, MIR223, MIR17, MIR3074, MIR155, MIR181A1, MIR128-1, MIR10A, MIR130A, MIR16-1, MIR451, MIR221, MIR150, ABO, ITGA2B, GP9, GYPA, LOC100506403, NOTCH1, FLI1, NFE2, ITGB3, LOXL3, TXK, GATA5, WNT11, HEXIM1, ZGLP1, EGF, TGFB1, LBX2, ELF1, ZNF792, RCAN1, HEXIM2, NLK, MED12L, ZNF789, F2R, PADI4, MEF2C, CRLF3, PIM2, IL5, CSF1

Small molecules: UM279

Notes on components:
- KITLG: "SCF" originally
- ACVR1B: "ALK4" originally
- GYPA: "CD235a" originally
- UM279: Patented derivative of Pyrimido[4,5-b]indole
- ITGB3: "CD61" originally
Literature for components:
- CXCR4: PMID 22617791
- MIR15A: PMID 22617791
- MIR16-1: PMID 20549139
- MIR451: PMID 20549139
- MIR221: PMID 20549139
- MIR222 (MIR221): PMID 20549139
- MIR150: PMID 20549139
- GATA2: PMID 20549139
References:
- Zhang L et al. (2012) MicroRNAs in erythroid and megakaryocytic differentiation and megakaryocyte-erythroid progenitor lineage commitment. Leukemia. PMID 22617791
- Slavov SN et al. (2010) The role of micro-ribonucleic acids in normal hematopoiesis and leukemic T-lymphogenesis. Braz J Med Biol Res. PMID 20549139
- Riddell J et al. (2014) Reprogramming committed murine blood cells to induced hematopoietic stem cells with defined factors. Cell. PMID 24766805